Tie2 (to) Abl
Tie2 (to) Abl. Elizabeth M Chislock, et al. Cell Cycle. 2013 Dec 15;12(24):3709-3710. PMC3905057, F1

Figure 1. Model for the dual role of the Abl family kinases in angiopoietin/Tie2 signaling. The secreted glycoprotein angiopoietin-1 (Angpt1), which is produced by perivascular cells, including pericytes, binds to and activates the endothelial receptor tyrosine kinase Tie2, activating intracellular signaling pathways to promote responses including endothelial cell survival and migration. In contrast, angiopoietin-2 (Angpt2) is predominantly expressed in endothelial cells and functions as a context-dependent Tie2 antagonist or weak agonist. The Abl kinases (Abl and Arg) positively regulate Tie2 mRNA expression and are required for maximal Angpt1-mediated pro-survival signaling, primarily through the PI3K/Akt and, to a lesser extent, Erk signaling pathways. In addition, the Abl kinases are activated downstream of the Tie2 receptor. The Abl kinases may also modulate Angpt1-mediated endothelial cell migration through effects on signaling proteins, including Dok-R, Nck, and PAK. The pathway linking the Abl kinases to regulation of Tie2 mRNA expression remains to be defined. Abbreviations: EC, endothelial cell; Tie2, tyrosine kinase with immunoglobulin and epidermal growth factor homology domains-2; Angpt, angiopoietin; PI3K, phosphoinositide 3-kinase; Erk, extracellular signal-regulated kinase; Dok-R, downstream of tyrosine kinase-related protein; PAK, p21-activated kinase.
